NRBF2
Organism: Homo sapiens
Identifier: Q96F24
Protein name: Nuclear receptor-binding factor 2

Regulation collected from pathway and interaction resources:
ATG14 (Beclin 1-associated autophagy-related key regulator) activates NRBF2 [HINT, KEGG; PMID 20562859, 24785657, 24849286, 33961781, 35271311]
AKT1S1+DEPTOR+MLST8+MTOR+RPTOR complex activates NRBF2 [SIGNOR; PMID 28059666]
MTOR (Serine/threonine-protein kinase mTOR) activates NRBF2 [PhosphoSite, SIGNOR, Sparser, iPTMnet; PMID 28059666]
Signalling regulators without a cited paper, each activates NRBF2: BECN2 [KEGG]
STAT6 (Signal transducer and activator of transcription 6) regulates transcription of NRBF2 [PAZAR; PMID 21828071]
Phosphorylation at Ser113 by DEPTOR [PhosphoSite, SIGNOR, Sparser; PMID 28059666]; MLST8 [PhosphoSite, SIGNOR, Sparser; PMID 28059666]; RPTOR [PhosphoSite, SIGNOR, Sparser; PMID 28059666]; AKT1S1 [PhosphoSite, SIGNOR, Sparser; PMID 28059666]; MTOR [PhosphoSite, SIGNOR, Sparser; PMID 28059666]
Phosphorylation at Ser120 by DEPTOR [PhosphoSite, SIGNOR, Sparser; PMID 28059666]; MLST8 [PhosphoSite, SIGNOR, Sparser; PMID 28059666]; RPTOR [PhosphoSite, SIGNOR, Sparser; PMID 28059666]; AKT1S1 [PhosphoSite, SIGNOR, Sparser; PMID 28059666]; MTOR [PhosphoSite, SIGNOR, Sparser; PMID 28059666]
Binding partners, no direction known: CPVL [SPIKE; PMID 20562859]; DDB1 [SPIKE; PMID 20562859]; IKBKG [InnateDB, Lit-BM-17; PMID 20098747]; PPARA [HPRD, SPIKE; PMID 10786636, 16189514]; RARA [HPRD, SPIKE; PMID 10786636, 16713569]; RXRA [HPRD, SPIKE; PMID 10786636, 16189514]; SMC3 [SPIKE; PMID 20562859]

Intercellular roles and location: intracellular